RIPPLY1: innate immunity interactions
Curated in InnateDB. Organism: Homo sapiens.

APP interacts with RIPPLY1 (physical association). protein array, PMID 21832049